Reaction: tetracenomycin F1 + H2O = tetracenomycin F2
Mass and charge balanced.
Compounds:
- tetracenomycin F1 (MNXM1371569; metacycM:CPD-14353), C20H13O7, charge -1, SMILES CC1=C(C(=O)[O-])C(O)=CC2=CC3=C(C(O)=C4C(O)=CC(O)=CC4=C3)C(O)=C21
- H2O (WATER; mnx:WATER), H2O, charge 0, SMILES [H]O[H]
- tetracenomycin F2 (MNXM1372100; metacycM:CPD-15936), C20H15O8, charge -1, SMILES CC(=O)C1=C(CC(=O)CC(=O)[O-])C=C2C=C3C=C(O)C=C(O)C3=C(O)C2=C1O

The same reaction in each source database:
- MetaCyc: tetracenomycin F2 => tetracenomycin F1 + H2O

Names: ElmI; tetracenomycin F2 cyclase
EC numbers: 4.2.1.154 (tetracenomycin F2 cyclase)
Source identifiers: MetaCyc RXN-15056
MetaNetX MNXR197970
